Complex: Hcn1-Kcne2 complex
Organism: Cricetulus griseus
Source: CORUM 5.0

Subunits:
1. Hcn1
2. Kcne2